DECR1 (2,4-dienoyl-CoA reductase [(3E)-enoyl-CoA-producing], mitochondrial, Q16698), Homo sapiens

Lipid metabolism enzyme curated in SwissLipids (SLP:000001049). Curated reactions: 1.

- NADPH + (2E,4E)-hexadienoyl-CoA + H+ => (3E)-hexenoyl-CoA + NADP+ [RHEA:44913]